Aminoacyl-tRNA biosynthesis in an organism that the file does not name
Subsystem of OptFlux repository model iCyc792, a genome-scale metabolic model of an organism that the file does not name. It holds 19 reactions and 23 genes.
The model file names no subsystems; reactions are grouped by the subsystem or pathway that their identifiers have in BiGG, VMH, KEGG or MetaCyc, so a group may be only a fragment of its pathway.

reaction | equation | compartment | EC | gene rule | PMID
rxn06300: L-Alanine:tRNA(Ala) ligase (AMP-forming) | L-Alanine + ATP + tRNA(Ala) → PPi + AMP + L-Alanyl-tRNA | cytosol | 6.1.1.7 | PCC7424_0898 | -
rxn06434: L-Asparagine:tRNA(Asn) ligase (AMP-forming) | ATP + L-Asparagine + tRNA(Asn) → PPi + AMP + Asn-tRNA(Asn) | cytosol | 6.1.1.22 | PCC7424_2654 | -
rxn11595: Asp-tRNA(Asn):L-glutamine amido-ligase (ADP-forming) | L-Glutamate + H+ + ADP + Phosphate + Asn-tRNA(Asn) ⇌ H2O + ATP + L-Glutamine + Asp-tRNA(Asn) | cytosol | 6.3.5.6 | PCC7424_3567 and PCC7424_3997 and PCC7424_4217 | -
rxn06936: L-Aspartate:tRNA(Asp) ligase (AMP-forming) | L-Aspartate + ATP + tRNA(Asp) → PPi + AMP + L-Aspartyl-tRNA(Asp) | cytosol | 6.1.1.12 | PCC7424_3043 | -
rxn06432: L-Arginine:tRNA(Arg) ligase (AMP-forming) | ATP + L-Arginine + tRNA(Arg) → PPi + AMP + L-Arginyl-tRNA | cytosol | 6.1.1.19 | PCC7424_3238 | -
rxn06445: L-Proline:tRNA(Pro) ligase (AMP-forming) | ATP + L-Proline + tRNA(Pro) → PPi + AMP + L-Prolyl-tRNA(Pro) | cytosol | 6.1.1.15 | PCC7424_1529 | -
rxn06435: L-Cysteine:tRNA(Cys) ligase (AMP-forming) | ATP + L-Cysteine + tRNA(Cys) → PPi + AMP + L-Cysteinyl-tRNA(Cys) | cytosol | 6.1.1.16 | PCC7424_2722 | -
rxn06443: L-Methionine:tRNAMet ligase (AMP-forming) | ATP + L-Methionine + tRNA(Met) → PPi + AMP + L-Methionyl-tRNA | cytosol | 6.1.1.10 | PCC7424_0095 | -
rxn06436: L-Glutamate:tRNA(Gln) ligase (AMP-forming) | L-Glutamate + ATP + tRNA(Gln) → PPi + AMP + Glu-tRNA(Gln) | cytosol | 6.1.1.17 | PCC7424_4302 | -
rxn06438: Glycine:tRNA(Gly) ligase (AMP-forming) | ATP + Glycine + tRNA(Gly) → PPi + AMP + Glycyl-tRNA(Gly) | cytosol | 6.1.1.14 | PCC7424_3659 and PCC7424_4816 | -
rxn06446: L-Serine:tRNA(Ser) ligase (AMP-forming) | ATP + L-Serine + tRNA(Ser) → PPi + AMP + L-Seryl-tRNA(Ser) | cytosol | 6.1.1.11 | PCC7424_1828 | -
rxn06447: L-Threonine:tRNA(Thr) ligase (AMP-forming) | ATP + L-Threonine + tRNA(Thr) → PPi + AMP + L-Threonyl-tRNA(Thr) | cytosol | 6.1.1.3 | PCC7424_1383 | -
rxn06439: L-Histidine:tRNA(His) ligase (AMP-forming) | H+ + ATP + L-Histidine + tRNA(His) → PPi + AMP + L-Histidyl-tRNA(His) | cytosol | 6.1.1.21 | PCC7424_5012 | -
rxn06280: L-Tyrosine:tRNA(Tyr) ligase (AMP-forming) | ATP + L-Tyrosine + tRNA(Tyr) → PPi + AMP + L-Tyrosyl-tRNA(Tyr) | cytosol | 6.1.1.1 | PCC7424_1292 | -
rxn06444: L-Phenylalanine:tRNA(Ala) ligase (AMP-forming) | H+ + ATP + L-Phenylalanine + tRNA(Phe) → PPi + AMP + L-Phenylalanyl-tRNA(Phe) | cytosol | 6.1.1.20 | PCC7424_4662 and PCC7424_4756 | -
rxn06448: L-Tryptophan -tRNA(Trp) ligase (AMP-forming) | ATP + L-Tryptophan + tRNA(Trp) → PPi + AMP + L-Tryptophanyl-tRNA(Trp) | cytosol | 6.1.1.2 | PCC7424_0351 | -
rxn06440: L-Isoleucine:tRNA(Ile) ligase (AMP-forming) | ATP + L-Isoleucine + tRNA(Ile) → PPi + AMP + L-Isoleucyl-tRNA(Ile) | cytosol | 6.1.1.5 | PCC7424_5054 | -
rxn06441: L-Leucine:tRNA(Leu) ligase (AMP-forming) | ATP + L-Leucine + tRNA(Leu) → PPi + AMP + L-Leucyl-tRNA | cytosol | 6.1.1.4 | PCC7424_1860 | -
rxn06449: L-Valine:tRNAVal ligase (AMP-forming) | ATP + L-Valine + tRNA(Val) → PPi + AMP + L-Valyl-tRNA(Val) | cytosol | 6.1.1.9 | PCC7424_4227 | -

Genes: PCC7424_0898, PCC7424_2654, PCC7424_3043, PCC7424_3567, PCC7424_3997, PCC7424_4217, PCC7424_3238, PCC7424_1529, PCC7424_2722, PCC7424_0095, PCC7424_4302, PCC7424_3659, PCC7424_4816, PCC7424_1828, PCC7424_1383, PCC7424_5012, PCC7424_1292, PCC7424_4662, PCC7424_4756, PCC7424_0351, PCC7424_5054, PCC7424_1860, PCC7424_4227